MNXR201168: reaction in the MetaNetX namespace

Reaction: diphosphate + (Z)-alpha-bisabolene = (2Z,6E)-farnesyl diphosphate
Mass and charge balanced.

The same reaction in each source database:
- Rhea 68844: (2Z,6E)-farnesyl diphosphate = (Z)-alpha-bisabolene + diphosphate
